Organism: Shewanella amazonensis (strain ATCC BAA-1098 / SB2B)

Sub-pathway: glycine from L-threonine
Step 1 of 2: L-threonine 3-dehydrogenase, gene tdh (Sama_0097), UniProt A1S1Q3, EC 1.1.1.103
  L-threonine + NAD(+) = (2S)-2-amino-3-oxobutanoate + NADH + H(+) [RHEA:13161]
  Cofactors: Zn(2+)
  Location: Cytoplasm
  Function: Catalyzes the NAD(+)-dependent oxidation of L-threonine to 2-amino-3-ketobutyrate.
  Evidence for the pathway: by sequence model

Pathway: L-threonine degradation via oxydo-reductase pathway (amino-acid degradation) in Shewanella amazonensis (strain ATCC BAA-1098 / SB2B).
